Relations of Homo sapiens MSANTD2 in Comparative Toxicogenomics Database, through Pathway Commons

MSANTD2 is affected by 2-palmitoylglycerol [PMID 37199045]; 4,4'-sulfonyldiphenol [PMID 25912373]; FR900359 [PMID 37730182]; Resveratrol [PMID 23557933]; all-trans-retinoic acid [PMID 33167477]; bisphenol F [PMID 31601247]; coumarin [PMID 35688186]; doxorubicin [PMID 29803840]; fulvestrant [PMID 31601247]; lead(0) [PMID 28903495]; silicon dioxide [PMID 25895662].